Interaction between miRNAs and FSH pathway in GC
The Role of microRNAs in Ovarian Granulosa Cells in Health and Disease. Jiajie Tu, et al. Front Endocrinol (Lausanne). 2019;10:174. PMC6437095, Figure 3

The interaction between miRNAs and FSH pathway in GC. The related miRNAs regulate GC proliferation, angiogenesis, hormone secretion and differentiation via interacting with FSH pathway in GC. FSH, Follicle-stimulating hormone; FSHR, Follicle-stimulating hormone receptor; BDNF, Brain-derived neurotrophic factor; KRAS, V-Ki-Ras2 Kirsten Rat Sarcoma 2 Viral Oncogene Homolog; Ras, rat sarcoma viral oncogene homolog; LHCGR, luteinizing hormone/chorionic gonadotropin receptor; LRBP, luteinizing hormone receptor mRNA-binding protein. Arrowhead line, promotion; Flat-end line, repression.

Candidate Homo sapiens genes, from OCR of the figure and alias matching: GRB2, PDK1, LHCGR, FSHR, BDNF, MIR210, AKT1, AKT3, MTOR
